Relations between molecules in a Homo sapiens pathway from INOH.
These relations were computed from reaction records, so a cited paper may support only one of the underlying steps. Where INOH names a whole class, such as kinases, every member is listed, tested or not.

- HHAT changes the state of DHH, IHH [PMID 9593755, 10984056, 11017805, 11486055, 11729305, 11731473 and 15 more]; SHH [PMID 7891723, 8824192, 9593755, 10984056, 11017805, 11486055 and 17 more].

Genes (4): DHH, HHAT, IHH, SHH

Pathway: Secretory pathway of Hh ( Hedgehog signaling pathway )